Text mining of the figure suggests these Homo sapiens genes: BDNF, FAS, AR
Text mining of the figure suggests these Mus musculus genes: Bdnf, Fas, Ar, Ba2

Caption: AT2R-mediated molecular pathways involved in tissue injury. The AT2R can be stimulated either by endogenous ligand Ang II or by exogenous agonists (CGP42112 or C21) resulting in activation or inhibition of multiple molecular pathways. This in turn leads to multiple cellular responses (grey boxes) including anti-inflammation, anti-fibrosis, modulation of apoptosis and enhanced neurite outgrowth. The MAPK-pathway and NFκB-pathway play central roles in the AT2R-mediated responses. Some of the molecular pathways are initiated indirectly via cross-talk with other receptors including Fas, TrkA and TrkB receptors by activation of the receptor or upregulation of ligand expression (e.g., FasL or BDNF). All pathways can be inhibited by the AT2R antagonist, PD123319, or by knocking-down the AT2R (not shown on the graph). Please notice that the edges in the pathway have undirected character (i.e., can represent either activation or inhibition). *growth factors are necessary for p85αPI3K activation. Abbreviations: AT 2R angiotensin AT2 receptor; Ang II angiotensin II; C21 compound 21 (non-peptide AT2R agonist); CGP42112 peptide AT2R agonist; PD123319 non-peptide AT2R antagonist; Trk tyrosine kinase receptor; BDNF brain-derived neurotrophic factor; Fas Fas cell surface death receptor; FasL Fas ligand; CYP2C/2J isoform of arachidonic acid-metabolizing cytochrome P450 enzyme; EET 11,12-epoxyeicosatrienoic acid; NFκB nuclear factor NF-kappa-B; TIMP tissue inhibitor of metalloproteinases; MMPs matrix metalloproteinases; PKCα protein kinase C, alpha; p21 RAS Ras family of small GTP binding proteins; ATIP/ATBP AT2 receptor-interacting protein (or AT2 receptor binding protein); SHP-1 protein-tyrosine phosphatase SHP-1; MMS2 methyl methanesulfonate sensitive 2; nNOS neuronal nitric oxide synthase; NO nitric oxide; cGMP cyclic guanosine monophosphate; PKG cGMP-dependent protein kinase; NADPH reduced form of nicotinamide adenine dinucleotide phosphate; ROS reactive oxygen species; MEK mitogen-activated protein kinase kinase; p42/p44 mapk p42/p44 mitogen-activated protein kinase; Bcl-2 apoptosis regulator Bcl-2; p38 mitogen-activated protein kinase p38; JNK JUN N-terminal kinase; PLZF promyelocytic leukemia zinc finger protein; p85αPI3K phosphatidylinositol 3-kinase regulatory subunit alpha
Paper: AT2 Receptor and Tissue Injury: Therapeutic Implications. Pawel Namsolleck, et al. Curr Hypertens Rep. 2014;16(2):416. PMC3906548, F1
Pathway figure: AT2R-mediated molecular pathways involved in tissue injury
